(1R-(exo,exo))-3-(4-fluorophenyl)-8-methyl-8- azabicyclo(3.2.1)octane-2-carboxylic acid, methyl ester
organism not stated, Comparative Toxicogenomics Database, MeSH C021279

(1R-(exo,exo))-3-(4-fluorophenyl)-8-methyl-8- azabicyclo(3.2.1)octane-2-carboxylic acid, methyl ester results in decreased activity of protein:
- DAT (PMID 11756511)

(1R-(exo,exo))-3-(4-fluorophenyl)-8-methyl-8- azabicyclo(3.2.1)octane-2-carboxylic acid, methyl ester binds to protein:
- SLC6A3 (PMID 12672245)

Interactions in context:
- 2,3,3',4',6-pentachlorobiphenyl inhibits the reaction [(1R-(exo,exo))-3-(4-fluorophenyl)-8-methyl-8- azabicyclo(3.2.1)octane-2-carboxylic acid, methyl ester binds to SLC6A3 protein] (PMID 23933243)
- aroclor 1242 inhibits the reaction [(1R-(exo,exo))-3-(4-fluorophenyl)-8-methyl-8- azabicyclo(3.2.1)octane-2-carboxylic acid, methyl ester binds to SLC6A3 protein] (PMID 23933243)
- aroclor 1260 inhibits the reaction [(1R-(exo,exo))-3-(4-fluorophenyl)-8-methyl-8- azabicyclo(3.2.1)octane-2-carboxylic acid, methyl ester binds to SLC6A3 protein] (PMID 23933243)
- Chlorodiphenyl (54% Chlorine) inhibits the reaction [(1R-(exo,exo))-3-(4-fluorophenyl)-8-methyl-8- azabicyclo(3.2.1)octane-2-carboxylic acid, methyl ester binds to SLC6A3 protein] (PMID 23933243)
- Cocaine inhibits the reaction [(1R-(exo,exo))-3-(4-fluorophenyl)-8-methyl-8- azabicyclo(3.2.1)octane-2-carboxylic acid, methyl ester binds to SLC6A3 protein] (PMID 23933243)
- [rimcazole analog binds to SLC6A3 protein] inhibits the reaction [(1R-(exo,exo))-3-(4-fluorophenyl)-8-methyl-8- azabicyclo(3.2.1)octane-2-carboxylic acid, methyl ester binds to SLC6A3 protein] (PMID 9435903)
